dCTP deaminase (Deoxycytidine triphosphate deaminase, dcd, UniProt P28248)

Organism: Escherichia coli K-12
EC: 3.5.4.13
Copies in the complex: 3

Function:
Involved in dCTP deaminase activity. dCTP + H(2)O = dUTP + NH(3).

Reactions catalysed:
dCTP + Water + Hydrogen Ion => Ammonium + Deoxyuridine triphosphate